MNXR189119: spermidine:(acceptor) oxidoreductase

Reaction: Reduced acceptor (MNXM1102419) + propane-1,3-diamine (MNXM350) + 4-aminobutanal (MNXM422) = spermidine (MNXM124) + Acceptor (MNXM8975) + H2O (WATER)
Not balanced or not checked.
Compounds:
- Reduced acceptor (MNXM1102419; keggC:C00030)
- propane-1,3-diamine (MNXM350; chebi:57484), C3H12N2, charge 2, SMILES [NH3+]CCC[NH3+]
- 4-aminobutanal (MNXM422; chebi:58264), C4H10NO, charge 1, SMILES [NH3+]CCCC=O
- spermidine (MNXM124; chebi:57834), C7H22N3, charge 3, SMILES [NH3+]CCCC[NH2+]CCC[NH3+]
- Acceptor (MNXM8975; keggC:C00028)
- H2O (WATER; mnx:WATER), H2O, charge 0, SMILES [H]O[H]
EC numbers: 1.5.99.6 (spermidine dehydrogenase)

The same reaction in each source database:
- KEGG R01915 (spermidine:(acceptor) oxidoreductase): Spermidine + Acceptor + H2O <=> 1,3-Diaminopropane + 4-Aminobutyraldehyde + Reduced acceptor
